a C8-hydroxy antimycin (cpd44373) in ModelSEED biochemistry

formula C17H19N2O8R, charge 0; SMILES *[C@H]1C(=O)O[C@H](C)[C@H](NC(=O)c2cccc(NC=O)c2O)C(=O)O[C@@H](C)C1O

MetaCyc C8-Hydroxy-Antimycins

Formed in:
- antimycin intermediate 4-[AntD polyketide synthase] <=> a C8-hydroxy antimycin + a holo [AntD polyketide synthase] (rxn57745)
Consumed in:
- ACYL-COA + a C8-hydroxy antimycin <=> CoA + an antimycin (rxn60481)